A schematic model outlining the regulation of antibiotic biosynthesis by Hfq in the rhizobacterium P
The RNA Chaperone Hfq Regulates Antibiotic Biosynthesis in the Rhizobacterium Pseudomonas aeruginosa M18. Guohao Wang, et al. J Bacteriol. 2012 May;194(10):2443-2457. PMC3347214, F9

A schematic model outlining the regulation of antibiotic biosynthesis by Hfq in the rhizobacterium P. aeruginosa M18. Thick arrows, positive regulation; thick lines with flattened ends, negative regulation; thin arrows, biogenesis and transport. Three regulatory pathways of Hfq are (i) the negative regulatory pathway of Hfq on Plt production and its biosynthetic gene expression exclusively mediated by PltR, (ii) the positive regulatory pathway of Hfq on PCA production and the phz2 operon expression, and (iii) the negative regulatory pathway of Hfq on PYO production and the phzM expression. Ellipses indicate the Hfq-dependent mediators of transcriptional regulation. In addition, the plt operon is transcriptionally activated by the LysR-type regulator PltR and autoinduced by Plt itself. The ABC (ATP-binding cassette) transport system PltHIJKNO is probably responsible for exporting Plt out of the cell (). Three important QS systems, Las, Rhl, and PQS, strongly repressed Plt biosynthesis in P. aeruginosa M18. The PCA biosynthesis was almost entirely inhibited by the Rhl or PQS inactivated mutant and was strongly repressed by the Las system (, , ). Furthermore, phzM and its regulatory genes lasI and ptsP were expressed in a temperature-dependent manner ().

Candidate Homo sapiens genes, from OCR of the figure and alias matching: HAMP, RHD, NAAA, IRF6, SLC29A1, LIMASI, FLVCR1
